# Homocysteine
KEGG compound C05330
Also called: 2-Amino-4-mercaptobutyric acid

Properties
* Formula: C4H9NO2S
* Exact mass: 135.0354
* Mol weight: 135.19

Reactions
* Homocystine + 2 Glutathione <=> Glutathione disulfide + 2 Homocysteine (R01110, EC 1.8.4.1)

Comment
* Generic compound in reaction hierarchy
* The name "Homocysteine" usually means L-Homocysteine.

Cross-references
* CAS: 454-29-5
* PubChem: 7710
* ChEBI: 17230 24610
* J-GLOBAL: J1.203C
